Organism: Borreliella burgdorferi (strain ATCC 35210 / DSM 4680 / CIP 102532 / B31) (Borrelia burgdorferi)

Sub-pathway: S-adenosyl-L-methionine from L-methionine
Step 1 of 1: S-adenosylmethionine synthase, gene metK (BB_0376), UniProt O50163, EC 2.5.1.6
  L-methionine + ATP + H2O = S-adenosyl-L-methionine + phosphate + diphosphate [RHEA:21080]
  Cofactors: Mg(2+), K(+)
  Location: Cytoplasm
  Function: Catalyzes the formation of S-adenosylmethionine (AdoMet) from methionine and ATP. The overall synthetic reaction is composed of two sequential steps, AdoMet formation and the subsequent tripolyphosphate hydrolysis which occurs prior to release of AdoMet from the enzyme.
  Evidence for the pathway: by sequence model

Pathway: S-adenosyl-L-methionine biosynthesis (amino-acid biosynthesis) in Borreliella burgdorferi (strain ATCC 35210 / DSM 4680 / CIP 102532 / B31) (Borrelia burgdorferi).
